Organism: Hahella chejuensis (strain KCTC 2396)

Member: Phosphomethylpyrimidine synthase, gene thiC (HCH_00137), UniProt Q2SQL8, EC 4.1.99.17
  5-amino-1-(5-phospho-beta-D-ribosyl)imidazole + S-adenosyl-L-methionine = 4-amino-2-methyl-5-(phosphooxymethyl)pyrimidine + CO + 5'-deoxyadenosine + formate + L-methionine + 3 H(+) [RHEA:24840]
  Cofactors: [4Fe-4S] cluster
  Function: Catalyzes the synthesis of the hydroxymethylpyrimidine phosphate (HMP-P) moiety of thiamine from aminoimidazole ribotide (AIR) in a radical S-adenosyl-L-methionine (SAM)-dependent reaction.
  Evidence for the pathway: by sequence model
Member: Thiazole synthase, gene thiG (HCH_00140), UniProt Q2SQL5, EC 2.8.1.10
  [ThiS sulfur-carrier protein]-C-terminal-Gly-aminoethanethioate + 2-iminoacetate + 1-deoxy-D-xylulose 5-phosphate = [ThiS sulfur-carrier protein]-C-terminal Gly-Gly + 2-[(2R,5Z)-2-carboxy-4-methylthiazol-5(2H)-ylidene]ethyl phosphate + 2 H2O + H(+) [RHEA:26297]
  Location: Cytoplasm
  Function: Catalyzes the rearrangement of 1-deoxy-D-xylulose 5-phosphate (DXP) to produce the thiazole phosphate moiety of thiamine. Sulfur is provided by the thiocarboxylate moiety of the carrier protein ThiS. In vitro, sulfur can be provided by H(2)S.
  Evidence for the pathway: by sequence model

Pathway: thiamine diphosphate biosynthesis (cofactor biosynthesis) in Hahella chejuensis (strain KCTC 2396).
